C1b-C8x:*-*:C1b+C5a-C8y+C8y; C1b-C8y:*-C8y:C1b+C5a-C8x+C5a; C5a-C8y:*-*:C1b+C8y+O5a-C8x+C8y+O1a; C6a-C8y:O6a+*-*+C8y:C8y+O6a-C8y+O1a
KEGG reaction class RC01923 (atom-type changes at the reaction centre, the different atoms and the matched atoms)

[Substrate-product pairs]
2-Succinylbenzoyl-CoA / 1,4-Dihydroxy-2-naphthoyl-CoA

[Reactions]
2-Succinylbenzoyl-CoA <=> 1,4-Dihydroxy-2-naphthoyl-CoA + H2O (R07263)

[Pathways]
Ubiquinone and other terpenoid-quinone biosynthesis (rn00130)
Metabolic pathways (rn01100)
Biosynthesis of secondary metabolites (rn01110)
Biosynthesis of cofactors (rn01240)

[Orthologs]
naphthoate synthase [EC:4.1.3.36] (K01661)
